Curated chemical-gene interactions, Comparative Toxicogenomics Database
Organism: Homo sapiens

The compound results in decreased activity of protein:
- SLC22A2, SLC22A3 (PMID 12110607)

Interactions in context:
- the compound inhibits the reaction [SLC22A2 protein results in increased uptake of 1-Methyl-4-phenylpyridinium] (PMID 12110607)
- the compound inhibits the reaction [SLC22A3 protein results in increased uptake of 1-Methyl-4-phenylpyridinium] (PMID 12110607)

Compound: SK&F 550 (MeSH C102994)
